Pathway figure: Xanthohumol biosynthetic pathway
Paper: De Novo Production of Xanthohumol
by a Metabolically Engineered Escherichia coli
. Daniela Gomes, et al. ACS Synth Biol. 2025 Sep 25;14(10). PMC12818835, F1

Caption: Xanthohumol biosynthetic pathway. The pathway is composed of tyrosine-ammonia lyase (TAL), 4-coumarate:CoA ligase (4CL), chalcone synthase (CHS), prenyltransferase (PT), and O-methyltransferase (OMT). Malonyl-CoA, dimethylallyl diphosphate (DMAPP), and S-adenosylmethionine (SAM) are required by CHS, PT, and OMT, respectively
